Recon3D flux-consistent model: Starch and sucrose metabolism
Organism: Homo sapiens
42 reactions and 29 genes.

- 8 H2O + Starch, Structure 1 (1,6-{7[1,4-Glc], 4[1,4-Glc]}) -> 8 D-Glucose + Starch, Structure 2 (1,6-{2[1,4-Glc], [1,4-Glc]}) in the extracellular space. Alpha-Amylase, Extracellular (Strch1 -> Strch2) (EC 3.2.1.1), encoded by SLC3A2 or AMY2B or AMY1C or AMY1A or AMY1B or (SLC3A1 and SLC7A9) or AMY1A or AMY2A.
- H2O + Maltotetraose <-> D-Glucose + Maltotriose in the extracellular space. Alpha-Amylase (EC 3.2.1.1), encoded by AMY2B or LYZL1 or AMY1A or AMY1B or AMY1C or AMY2A or AMY1A or AMY1B or AMY1C or AMY2A. PMID 385176, 8528071, 890964.
- H2O + Maltopentaose <-> D-Glucose + Maltotetraose in the extracellular space. Alpha-Amylase (EC 3.2.1.1), encoded by AMY1A or AMY1B or AMY1C or AMY2A or AMY1A or AMY1B or AMY1C or AMY2A or AMY2B or LYZL1. PMID 385176, 8528071, 890964.
- H2O + Maltohexaose <-> D-Glucose + Maltopentaose in the extracellular space. Alpha-Amylase (EC 3.2.1.1), encoded by AMY1A or AMY1B or AMY1C or AMY2A or AMY1A or AMY1B or AMY1C or AMY2A or AMY2B or LYZL1. PMID 385176, 8528071, 890964.
- H2O + Maltoheptaose <-> D-Glucose + Maltohexaose in the extracellular space. Alpha-Amylase (EC 3.2.1.1), encoded by AMY1A or AMY1B or AMY1C or AMY2A or AMY1A or AMY1B or AMY1C or AMY2A or AMY2B or LYZL1. PMID 385176, 8528071, 890964.
- H2O + Maltodecaose <-> D-Glucose + Maltononaose in the extracellular space. Alpha-Amylase (EC 3.2.1.1), encoded by AMY1A or AMY1B or AMY1C or AMY2A or AMY1A or AMY1B or AMY1C or AMY2A or AMY2B or LYZL1. PMID 8528071, 890964.
- 2 H2O + Maltononaose -> 2 D-Glucose + Maltoheptaose in the extracellular space. Alpha-Amylase (EC 3.2.1.1), encoded by LYZL1 or AMY1B or AMY1C or AMY1A or AMY2B or AMY2A.
- H2O + Maltoheptaose -> D-Glucose + Maltohexaose in the extracellular space. Alpha-Amylase (EC 3.2.1.1), encoded by LYZL1 or AMY1B or AMY1C or AMY1A or AMY2B or AMY2A.
- H2O + Maltohexaose -> D-Glucose + Maltopentaose in the extracellular space. Alpha-Amylase (EC 3.2.1.1), encoded by LYZL1 or AMY1B or AMY1C or AMY1A or AMY2B or AMY2A.
- H2O + Maltopentaose -> D-Glucose + Maltotetraose in the extracellular space. Alpha-Amylase (EC 3.2.1.1), encoded by LYZL1 or AMY1B or AMY1C or AMY1A or AMY2B or AMY2A.
- H2O + Maltotetraose -> D-Glucose + Maltotriose in the extracellular space. Alpha-Amylase (EC 3.2.1.1), encoded by LYZL1 or AMY1B or AMY1C or AMY1A or AMY2B or AMY2A.
- H2O + Maltotriose -> D-Glucose + Maltose in the extracellular space. Maltodextrin Glucosidase (Maltotriose), Extracellular (EC 3.2.1.20), encoded by MGAM. PMID 3143729.
- H2O + Maltose -> 2 D-Glucose in the extracellular space. Alpha-Glucosidase, Extracellular (EC 3.2.1.20), encoded by MGAM. PMID 3143729.
- H2O + Starch, Structure 2 (1,6-{2[1,4-Glc], [1,4-Glc]}) -> D-Glucose + Maltose in the extracellular space. Oligo-1, 6-Glucosidase (Strch2 ->Strch3), Extracellular (EC 3.2.1.10), encoded by SI.
- 8 H2O + Glycogen, Structure 2 (Glycogenin-1,6-{7[1,4-Glc], 4[1,4-Glc]}) -> 8 D-Glucose + Glycogen, Structure 4 (Glycogenin-1,6-{2[1,4-Glc], [1,4-Glc]}) in the extracellular space. Alpha-Amylase, Extracellular (Glygn2 -> Glygn4) (EC 3.2.1.1), encoded by SLC3A2 or AMY2B or AMY1C or AMY1A or AMY1B or (SLC3A1 and SLC7A9) or AMY1A or AMY2A.
- H2O + Glycogen, Structure 4 (Glycogenin-1,6-{2[1,4-Glc], [1,4-Glc]}) -> D-Glucose + Glycogen, Structure 5 (Glycogenin-2[1,4-Glc]) in the extracellular space. Oligo-1, 6-Glucosidase (Glygn4 -> Glygn5), Extracellular (EC 3.2.1.10), encoded by SI.
- H2O + Glycogen, Structure 5 (Glycogenin-2[1,4-Glc]) -> Tyr-194 Of Apo-Glycogenin Protein (Primer For Glycogen Synthesis) + Maltose in the extracellular space. Glucoamylase, Extracellular (Glygn5 -> Malt) (EC 3.2.1.3), encoded by MGAM. PMID 3143729.
- H2O + Maltotriose -> D-Glucose + Maltose in the lysosome. Maltodextrin Glucosidase (Maltotriose), Lysosomal (EC 3.2.1.20), encoded by GAA. PMID 3049072.
- H2O + Maltose -> 2 D-Glucose in the lysosome. Alpha-Glucosidase, Lysosomal (EC 3.2.1.20), encoded by GAA. PMID 3049072.
- H2O + Trehalose -> 2 D-Glucose in the cytosol. Alpha, Alpha-Trehalase (EC 3.2.1.28), encoded by PGGHG or TREH.
- H2O + Trehalose -> 2 D-Glucose in the extracellular space. Alpha, Alpha-Trehalase (EC 3.2.1.28), encoded by TREH. PMID 12065209, 9427547.
- H2O + 2 NAD+ + Uridine-5'-Diphosphate-Glucose -> 3 H+ + 2 NADH + Uridine-5'-Diphosphate-Glucuronate in the cytosol. UDPglucose 6-Dehydrogenase (EC 1.1.1.22), encoded by UGDH. PMID 9296457, 9737970.
- H2O + Uridine-5'-Diphosphate-Glucose -> 2 H+ + D-Glucose 1-Phosphate + Uridine-5'-Monophosphate in the cytosol. UDPglucose Pyrophosphohydrolase (EC 3.6.1.9), encoded by ENPP1 or ENPP3 or ENPP2.
- D-Glucose 1-Phosphate + 3-Phospho-D-Glyceroyl Phosphate -> 3-Phospho-D-Glycerate + D-Glucose 1,6-Bisphosphate in the cytosol. 3-Phospho-D-Glyceroyl-Phosphate:Alpha-D-Glucose-1-Phosphate 6-Phosphotransferase (EC 2.7.1.106), encoded by PGM2L1.
- H2O + Uridine-5'-Diphosphate-Glucose -> 2 H+ + Uridine-5'-Monophosphate + D-Glucose 1-Phosphate in the extracellular space. UDPglucose Pyrophosphohydrolase (EC 3.6.1.45), encoded by ENPP3 or ENPP1. PMID 11579996, 11946484, 12429023, 12846830, 1315502, 2822037, 2848456, 3001038, 4403504, 7532398, 7860751, 8001561.
- H2O + Maltotetraose <-> D-Fructose + Maltotriose in the cytosol. Alpha-Amylase (EC 3.2.1.1), no gene assigned. PMID 385176, 8528071, 890964.
- H2O + Maltodecaose <-> D-Fructose + Maltononaose in the cytosol. Alpha-Amylase (EC 3.2.1.1), no gene assigned. PMID 8528071, 890964.
- 2 H2O + Maltononaose -> 2 D-Fructose + Maltoheptaose in the cytosol. Alpha-Amylase (EC 3.2.1.1), encoded by LYZL1 or AMY1B or AMY1C or AMY1A or AMY2B or AMY2A.
- H2O + Maltoheptaose -> D-Fructose + Maltohexaose in the cytosol. Alpha-Amylase (EC 3.2.1.1), encoded by LYZL1 or AMY1B or AMY1C or AMY1A or AMY2B or AMY2A.
- H2O + Maltohexaose -> D-Fructose + Maltopentaose in the cytosol. Alpha-Amylase (EC 3.2.1.1), encoded by LYZL1 or AMY1B or AMY1C or AMY1A or AMY2B or AMY2A.
- H2O + Maltopentaose -> D-Fructose + Maltotetraose in the cytosol. Alpha-Amylase (EC 3.2.1.1), encoded by LYZL1 or AMY1B or AMY1C or AMY1A or AMY2B or AMY2A.
- H2O + Maltotetraose -> D-Fructose + Maltotriose in the cytosol. Alpha-Amylase (EC 3.2.1.1), encoded by LYZL1 or AMY1B or AMY1C or AMY1A or AMY2B or AMY2A.
- H2O + Maltotriose -> D-Glucose + Maltose in the cytosol. Maltodextrin Glucosidase (Maltotriose) (EC 3.2.1.20), encoded by GANC. PMID 12370436.
- H2O + Maltose -> 2 D-Glucose in the cytosol. Alpha-Glucosidase (EC 3.2.1.20), encoded by MGAM or GAA or GANC. PMID 12370436, 7018580.
- H2O + Maltose -> 2 D-Fructose in the cytosol. Alpha-Amylase (EC 3.2.1.1), encoded by LYZL1 or AMY1B or AMY1C or AMY1A or AMY2B or AMY2A.
- H2O + Maltotriose -> D-Fructose + Maltose in the cytosol. Alpha-Amylase (EC 3.2.1.1), encoded by LYZL1 or AMY1B or AMY1C or AMY1A or AMY2B or AMY2A.
- Tyr-194 Of Apo-Glycogenin Protein (Primer For Glycogen Synthesis) + 8 Uridine-5'-Diphosphate-Glucose -> 8 H+ + 8 Uridine Diphosphate + Primed Glycogenin (Glycogenin-8[1,4-Glc]) in the cytosol. Glycogenin Self-Glucosylation, encoded by (GYG2 and GYS2) or (GYS2 and GYG1) or (GYS1 and GYG1) or (GYG2 and GYS1). PMID 15238248, 8602861, 9857012.
- 3 Uridine-5'-Diphosphate-Glucose + Primed Glycogenin (Glycogenin-8[1,4-Glc]) -> 3 H+ + 3 Uridine Diphosphate + Glycogen, Structure 1 (Glycogenin-11[1,4-Glc]) in the cytosol. Glycogen Synthase (Ggn -> Glygn1) (EC 2.4.1.11), encoded by (GYG2 and GYS1) or (GYS2 and GYG1) or (GYS1 and GYG1) or (GYG2 and GYS2). PMID 15238248.
- Glycogen, Structure 1 (Glycogenin-11[1,4-Glc]) -> Glycogen, Structure 2 (Glycogenin-1,6-{7[1,4-Glc], 4[1,4-Glc]}) in the cytosol. 1, 4-Alpha-Glucan Branching Enzyme (Glygn1 -> Glygn2) (EC 2.4.1.18), encoded by GBE1. PMID 8463281.
- 3 Orthophosphate + Glycogen, Structure 2 (Glycogenin-1,6-{7[1,4-Glc], 4[1,4-Glc]}) -> 3 D-Glucose 1-Phosphate + Phosphorylase-Limit Dextrin (Glycogenin-1,6{4[1,4-Glc], 4[1,4-Glc]}) in the cytosol. Glycogen Phosphorylase (Glygn2 -> Dxtrn) (EC 2.4.1.1), encoded by PYGB or PYGM or PYGL. PMID 3346228.
- H2O + Phosphorylase-Limit Dextrin (Glycogenin-1,6{4[1,4-Glc], 4[1,4-Glc]}) -> D-Glucose + Glycogen, Structure 3 (Glycogenin-7[1,4-Glc]) in the cytosol. Glycogen Debranching Enzyme (EC 3.2.1.33), encoded by AGL or AGL or AGL or AGL or AGL or AGL. PMID 1374391. lumped reaction, combination of 4-alpha-D-glucanotransferase (2.4.1.25) and amylo-alpha-1,6-glucosidase (3.2.1.33) NCD
- 7 H2O + Glycogen, Structure 3 (Glycogenin-7[1,4-Glc]) -> 7 D-Glucose + Tyr-194 Of Apo-Glycogenin Protein (Primer For Glycogen Synthesis) in the cytosol. Glycogen Phosphorylase (Amyls -> Glc-D) (EC 2.4.1.1), encoded by PYGB or PYGL or PYGM. PMID 3346228.

Genes: SLC3A2, AMY2B, AMY1C, AMY1A, AMY1B, SLC3A1, SLC7A9, AMY2A, MGAM, GYG2, GYS2, GYG1, GYS1, GBE1, AGL, PYGB, PYGM, PYGL, GAA, GANC, SI, PGGHG, TREH, UGDH, ENPP1, ENPP3, ENPP2, LYZL1, PGM2L1